# Baiap2-Tiam1 complex
Organism: Rattus norvegicus
Source: CORUM 5.0

Subunits:
1. Baiap2
2. Tiam1